Organism: Homo sapiens

Steps, following the curated links (steps without a link are placed after those that make their inputs):

Reaction 1: HSP70:DNAJB1 binds HSF1
During attenuation and recovery from heat shock, increased levels of HSP70 and HDJ1 (HSP40) were found to associate with the HSF1 activation domain, repressing its transcriptional activity (Shi Y et al. 1998)
HSP70:DNAJB1 + HSF1 trimer:target gene -> HSP70:DNAJB1:HSF1 trimer:target gene
Location: nucleoplasm
Where:
  HSP70:DNAJB1 = complex of DNAJB1 dimer, HSPA (HSP70) proteins
  DNAJB1 dimer = complex of 2 DNAJB1
  HSPA (HSP70) proteins = any of HSPA1A, HSPA8(2-646), HSPA1B, HSPA2, HSPA1L
  HSF1 trimer:target gene = complex of HSF1 trimer, HSF1 target gene
  HSF1 trimer = complex of 3 hC36,103-HSF1
  hC36,103-HSF1: with L-cystine (cross-link) at 103, L-cystine (cross-link) at 36
  HSF1 target gene = any of COL4A6 gene, CRYBA4 gene, DEDD2 gene, DNAJB1 gene, DNAJB6 gene, FKBP4 gene, GML gene, HSBP1 gene (HSPB1), HSBP2 gene, HSBP2 gene (HSPB2), HSPA1 gene, HSPA6 gene, HSPH1 gene, MRPL18 gene, RLN1 gene, SERPINH1 gene, TNFRSF21 gene, UBB gene, HSPA1L gene
  HSPA1 gene = any of HSPA1A gene, HSPA1B gene, HSPA1B gene (HSPA1A)
  HSPA1L gene = any of HSPA1L gene
  HSP70:DNAJB1:HSF1 trimer:target gene = complex of HSP70:DNAJB1, HSF1 trimer:target gene
References, PMID: 9499401, 1607379, 1628823

Reaction 2: HSF1 acetylation at Lys80
Acetylated HSF1 was detected in lysates of human embryonic kidney 293T cells which were transfected with vectors encoding a Flag-HSF1 fusion and p300 proteins and exposed to various stress conditions (Westerheide SD et al. 2012). No acetylation was found in lysates of unstressed cells. Acetylation of HSF1 may occurs on multiple lysines, such as Lys80 within the DNA binding domain. Mutation of Lys80 disrupted the DNA-binding ability of recombinant HSF1, indicating that the acetylation at Lys80 caused the regulated release of the HSF1 trimers from DNA and thus represents a regulatory step in the attenuation of the heat shock responce (Westerheide SD et al. 2009; Herbomel G et al 2013).
HSP70:DNAJB1:HSF1 trimer:target gene + Ac-CoA -> CoA + HSP70:DNAJB1:Ac-K80-HSF1 trimer:target gene
Location: nucleoplasm
Catalysed by: CBP/p300, protein N-acetyltransferase activity
Where:
  Ac-CoA = acetyl-CoA(4-)
  CoA = coenzyme A(4-)
  HSP70:DNAJB1:Ac-K80-HSF1 trimer:target gene = complex of HSP70:DNAJB1, HSF1 target gene, Ac-K80-HSF1 trimer
  Ac-K80-HSF1 trimer = complex of 3 Ac-K80-hC36,103-HSF1
  Ac-K80-hC36,103-HSF1: with L-cystine (cross-link) at 103, L-cystine (cross-link) at 36, N6-acetyl-L-lysine at 80
  CBP/p300 = any of CREBBP, EP300
References, PMID: 23861773, 19229036
Leads to: step 3

Reaction 3: Acetylated HSF1 dissociates from DNA
Inducible acetylation of HSF1 at Lys80 within the DNA binding domain results in the disrupted DNA-binding ability thus causing the regulated release of the HSF1 trimers from DNA (Westerheide SD et al. 2009). This acetylation is reversible. Activation of the deacetylase and longevity factor SIRT1 was shown to prolong HSF1 binding to the heat shock promoter of hsp70 gene by maintaining HSF1 in a deacetylated state (Westerheide SD et al. 2009). Thus, the balance between deacetylase activity of SIRT1 and acetyltransferase activity of p300 determine the DNA-binding competent state of HSF1.
HSP70:DNAJB1:Ac-K80-HSF1 trimer:target gene -> HSF1 target gene + HSP70:DNAJB1:Ac-K80-HSF1
Location: nucleoplasm
Where:
  HSP70:DNAJB1:Ac-K80-HSF1 = complex of HSP70:DNAJB1, Ac-K80-HSF1 trimer
References, PMID: 19229036

Reaction 4: HSBP1 binds HSF1 trimer
Heat shock factor binding protein 1 (HSBP1) is a nuclear localized hydrophobic repeat-containing protein, which interacts with trimerization domain of HSF1 and negatively regulates DNA-binding activity of HSF1. Overexpression of HSBP1 in mammalian cells represses the transactivation activity of HSF1 (Satyal SH et al. 1998).
HSF1 trimer + HSBP1 hexamer -> HSBP1:HSF1 trimer
Location: nucleoplasm
Where:
  HSBP1 hexamer = complex of 2 HSBP1 trimer
  HSBP1 trimer = complex of 3 HSBP1
  HSBP1:HSF1 trimer = complex of HSF1 trimer, HSBP1 hexamer
References, PMID: 9649501

Reaction 5: HSP90:FKBP4:PTGES3 binds HSF1 trimer
Under non-stress conditions monomeric HSF1 is sequestered in a HSP90-containing heterocomplex. FKBP4 (immunophilin) is one of the components of HSP90-chaperone machinery which was found to associate with trimeric, but not monomeric form of HSF1 (Guo Y et al. 2001). Multichaperone complex of HSP90:FKBP4:PKGES3 has been shown to associate with HSF1 trimer through its regulatory domain, and this is thought to repress HSF1 transcriptional activity (Guo Y et al. 2001).
HSF1 trimer + HSP90:FKBP4:PTGES3 -> HSF1 trimer:HSP90:FKBP4:PTGES3
Location: nucleoplasm
Where:
  HSP90:FKBP4:PTGES3 = complex of FKBP4(2-459), HSP90:HSP90, PTGES3
  HSP90:HSP90 = any of HSP90, HSP90 homodimer
  HSP90 = complex of 2 HSP90AA1(2-732)
  HSP90 homodimer = complex of 2 HSP90AB1(2-724)
  HSF1 trimer:HSP90:FKBP4:PTGES3 = complex of HSF1 trimer, FKBP4(2-459), HSP90:HSP90, PTGES3
References, PMID: 11583998, 9222609

Genes (29): COL4A6, CREBBP, CRYBA4, DEDD2, DNAJB1, DNAJB6, EP300, FKBP4, GML, HSBP1, HSBP2, HSF1, HSP90AA1, HSP90AB1, HSPA1A, HSPA1B, HSPA1L, HSPA2, HSPA6, HSPA8, HSPB1, HSPB2, HSPH1, MRPL18, PTGES3, RLN1, SERPINH1, TNFRSF21, UBB

These steps make up the pathway: Attenuation phase
Reactome R-HSA-3371568

Part of: HSF1-dependent transactivation

Attenuation of the heat shock transcriptional response occurs during continuous exposure to intermediate heat shock conditions or upon recovery from stress (Abravaya et al. 1991). The attenuation phase of HSF1 cycle involves the transcriptional silencing of HSF1 bound to HSE, the release of HSF1 trimers from HSE and dissociation of HSF1 trimers to monomers. HSF1-driven heat stress associated transcription was shown to depend on inducible and reversible acetylation of HSF1 at Lys80, which negatively regulates DNA binding activity of HSF1 (Westerheide SD et al. 2009). In addition, the attenuation of HSF1 activation takes place when enough HSP70/HSP40 is produced to saturate exposed hydrophobic regions of proteins damaged as a result of heat exposure. The excess HSP70/HSP40 binds to HSF1 trimer, which leads to its dissociation from the promoter and conversion to the inactive monomeric form (Abravaya et al. 1991; Shi Y et al. 1998). Interaction of HSP70 with the transcriptional corepressor repressor element 1-silencing transcription factor corepressor (CoREST) assists in terminating heat-shock response (Gomez AV et al. 2008). HSF1 DNA-binding and transactivation activity were also inhibited upon interaction of HSF1-binding protein (HSBP1) with active trimeric HSF1(Satyal SH et al. 1998).
References, PMID: 18657505, 9499401, 1936996, 9649501, 19229036